Pathway: phospholipid metabolism
Organism: Mus musculus (Mouse) (part 1 of 2)

Class: Lipid metabolism

Member: Lysophosphatidylcholine acyltransferase 1, gene Lpcat1, UniProt Q3TFD2, EC 2.3.1.23, 2.3.1.51, 2.3.1.25, 2.3.1.67
  a 1-acyl-sn-glycero-3-phosphocholine + an acyl-CoA = a 1,2-diacyl-sn-glycero-3-phosphocholine + CoA [RHEA:12937] PMID:16704971, PMID:18156367, PMID:18285344
  a 1-O-alkyl-sn-glycero-3-phosphocholine + acetyl-CoA = a 1-O-alkyl-2-acetyl-sn-glycero-3-phosphocholine + CoA [RHEA:18461] PMID:18285344
  a 1-acyl-sn-glycero-3-phosphate + an acyl-CoA = a 1,2-diacyl-sn-glycero-3-phosphate + CoA [RHEA:19709]
  a 1-O-(1Z-alkenyl)-sn-glycero-3-phosphocholine + an acyl-CoA = a 1-O-(1Z-alkenyl)-2-acyl-sn-glycero-3-phosphocholine + CoA [RHEA:10344] PMID:16704971, PMID:18285344
  1-acyl-sn-glycero-3-phospho-(1'-sn-glycerol) + an acyl-CoA => a 1,2-diacyl-sn-glycero-3-phospho-(1'-sn-glycerol) + CoA [RHEA:33203]
  1-hexadecanoyl-sn-glycero-3-phosphocholine + hexadecanoyl-CoA => 1,2-dihexadecanoyl-sn-glycero-3-phosphocholine + CoA [RHEA:35983] PMID:16704971, PMID:18285344
  1-O-hexadecyl-sn-glycero-3-phosphocholine + hexadecanoyl-CoA => 1-O-hexadecyl-2-hexadecanoyl-sn-glycero-3-phosphocholine + CoA [RHEA:37811] PMID:16704971, PMID:18285344
  a 1-O-(1Z-alkenyl)-sn-glycero-3-phosphocholine + hexadecanoyl-CoA => 1-O-(1Z)-alkenyl-2-hexadecanoyl-sn-glycero-3-phosphocholine + CoA [RHEA:37819] PMID:16704971, PMID:18285344
  1-hexadecanoyl-sn-glycero-3-phospho-(1'-sn-glycerol) + hexadecanoyl-CoA => 1,2-dihexadecanoyl-sn-glycero-3-phospho-(1'-sn-glycerol) + CoA [RHEA:35851] PMID:16704971
  1-dodecanoyl-sn-glycero-3-phosphocholine + hexadecanoyl-CoA => 1-dodecanoyl-2-hexadecanoyl-sn-glycero-3-phosphocholine + CoA [RHEA:37511] PMID:16704971
  1-tetradecanoyl-sn-glycero-3-phosphocholine + hexadecanoyl-CoA => 1-tetradecanoyl-2-hexadecanoyl-sn-glycero-3-phosphocholine + CoA [RHEA:37655] PMID:16704971
  1-O-octadecyl-sn-glycero-3-phosphocholine + hexadecanoyl-CoA => 1-O-octadecyl-2-hexadecanoyl-sn-glycero-3-phosphocholine + CoA [RHEA:37839] PMID:16704971
  1-octadecanoyl-sn-glycero-3-phosphocholine + hexadecanoyl-CoA => 1-octadecanoyl-2-hexadecanoyl-sn-glycero-3-phosphocholine + CoA [RHEA:37527] PMID:18285344
  1-(9Z-octadecenoyl)-sn-glycero-3-phosphocholine + hexadecanoyl-CoA => 1-(9Z-octadecenoyl)-2-hexadecanoyl-sn-glycero-3-phosphocholine + CoA [RHEA:37383] PMID:16704971
  1-eicosanoyl-sn-glycero-3-phosphocholine + hexadecanoyl-CoA => 1-eicosanoyl-2-hexadecanoyl-sn-glycero-3-phosphocholine + CoA [RHEA:37843] PMID:16704971
  hexanoyl-CoA + 1-hexadecanoyl-sn-glycero-3-phosphocholine => 1-hexadecanoyl-2-hexanoyl-sn-glycero-3-phosphocholine + CoA [RHEA:37855] PMID:16704971, PMID:18285344
  octanoyl-CoA + 1-hexadecanoyl-sn-glycero-3-phosphocholine => 1-hexadecanoyl-2-octanoyl-sn-glycero-3-phosphocholine + CoA [RHEA:37859] PMID:16704971, PMID:18285344
  decanoyl-CoA + 1-hexadecanoyl-sn-glycero-3-phosphocholine => 1-hexadecanoyl-2-decanoyl-sn-glycero-3-phosphocholine + CoA [RHEA:37863] PMID:16704971, PMID:18285344
  dodecanoyl-CoA + 1-hexadecanoyl-sn-glycero-3-phosphocholine => 1-hexadecanoyl-2-dodecanoyl-sn-glycero-3-phosphocholine + CoA [RHEA:37515] PMID:16704971, PMID:18285344
  tetradecanoyl-CoA + 1-hexadecanoyl-sn-glycero-3-phosphocholine => 1-hexadecanoyl-2-tetradecanoyl-sn-glycero-3-phosphocholine + CoA [RHEA:37867] PMID:16704971, PMID:18285344
  1-hexadecanoyl-sn-glycero-3-phosphocholine + (9Z)-octadecenoyl-CoA => 1-hexadecanoyl-2-(9Z-octadecenoyl)-sn-glycero-3-phosphocholine + CoA [RHEA:35991] PMID:16704971
  (9Z,12Z)-octadecadienoyl-CoA + 1-hexadecanoyl-sn-glycero-3-phosphocholine => 1-hexadecanoyl-2-(9Z,12Z-octadecadienoyl)-sn-glycero-3-phosphocholine + CoA [RHEA:35995] PMID:16704971
  (4Z,7Z,10Z,13Z,16Z,19Z)-docosahexaenoyl-CoA + 1-hexadecanoyl-sn-glycero-3-phosphocholine => 1-hexadecanoyl-2-(4Z,7Z,10Z,13Z,16Z,19Z-docosahexaenoyl)-sn-glycero-3-phosphocholine + CoA [RHEA:37475] PMID:16704971
  1-hexadecanoyl-sn-glycero-3-phosphocholine + acetyl-CoA => 1-hexadecanoyl-2-acetyl-sn-glycero-3-phosphocholine + CoA [RHEA:37703] PMID:18285344
  eicosanoyl-CoA + 1-hexadecanoyl-sn-glycero-3-phosphocholine => 1-hexadecanoyl-2-eicosanoyl-sn-glycero-3-phosphocholine + CoA [RHEA:43264] PMID:18285344
  1-O-hexadecyl-sn-glycero-3-phosphocholine + acetyl-CoA => 1-O-hexadecyl-2-acetyl-sn-glycero-3-phosphocholine + CoA [RHEA:37719] PMID:18285344
  a 1-acyl-sn-glycero-3-phosphocholine + hexadecanoyl-CoA => 1-acyl-2-hexadecanoyl-sn-glycero-3-phosphocholine + CoA [RHEA:37803]
  a 1-acyl-sn-glycero-3-phosphate + hexadecanoyl-CoA => 1-acyl-2-hexadecanoyl-sn-glycero-3-phosphate + CoA [RHEA:33315]
  1-acyl-sn-glycero-3-phospho-(1'-sn-glycerol) + hexadecanoyl-CoA => 1-acyl-2-hexadecanoyl-sn-glycero-3-phospho-(1'-sn-glycerol) + CoA [RHEA:37807]
  Regulation: Not activated by inflammatory stimulation (PubMed:18285344). Inhibited by Cu(2+), Fe(2+), Ca(2+) and Mg(2+) (PubMed:18156367, PubMed:18285344). Activity is not affected by Co(2+) or Mn(2+) (PubMed:18285344).
  Location: Endoplasmic reticulum membrane; Single-pass type II membrane protein. Golgi apparatus membrane; Single-pass type II membrane protein. Cell membrane; Single-pass type II membrane protein. Lipid droplet
Member: Lysophosphatidylcholine acyltransferase 2, gene Lpcat2, UniProt Q8BYI6, EC 2.3.1.23, 2.3.1.51, 2.3.1.25, 2.3.1.67
  a 1-acyl-sn-glycero-3-phosphocholine + an acyl-CoA = a 1,2-diacyl-sn-glycero-3-phosphocholine + CoA [RHEA:12937] PMID:17182612, PMID:18156367
  a 1-O-alkyl-sn-glycero-3-phosphocholine + acetyl-CoA = a 1-O-alkyl-2-acetyl-sn-glycero-3-phosphocholine + CoA [RHEA:18461] PMID:17182612, PMID:18285344
  a 1-acyl-sn-glycero-3-phosphate + an acyl-CoA = a 1,2-diacyl-sn-glycero-3-phosphate + CoA [RHEA:19709]
  a 1-O-(1Z-alkenyl)-sn-glycero-3-phosphocholine + an acyl-CoA = a 1-O-(1Z-alkenyl)-2-acyl-sn-glycero-3-phosphocholine + CoA [RHEA:10344] PMID:17182612
  1-O-octadecyl-sn-glycero-3-phosphocholine + acetyl-CoA => 1-O-octadecyl-2-acetyl-sn-glycero-3-phosphocholine + CoA [RHEA:37699] PMID:17182612
  1-hexadecanoyl-sn-glycero-3-phosphocholine + acetyl-CoA => 1-hexadecanoyl-2-acetyl-sn-glycero-3-phosphocholine + CoA [RHEA:37703] PMID:17182612
  1-octadecanoyl-sn-glycero-3-phosphocholine + acetyl-CoA => 1-octadecanoyl-2-acetyl-sn-glycero-3-phosphocholine + CoA [RHEA:37707] PMID:17182612
  a 1-O-(1Z-alkenyl)-sn-glycero-3-phosphocholine + acetyl-CoA => 1-O-(1Z)-alkenyl-2-acetyl-sn-glycero-3-phosphocholine + CoA [RHEA:37711] PMID:17182612
  1-O-hexadecyl-sn-glycero-3-phosphocholine + acetyl-CoA => 1-O-hexadecyl-2-acetyl-sn-glycero-3-phosphocholine + CoA [RHEA:37719] PMID:17182612, PMID:18285344
  1-O-octadecyl-sn-glycero-3-phosphocholine + (5Z,8Z,11Z,14Z)-eicosatetraenoyl-CoA => 1-O-octadecyl-2-(5Z,8Z,11Z,14Z)-eicosatetraenoyl-sn-glycero-3-phosphocholine + CoA [RHEA:37747] PMID:17182612
  1-hexadecanoyl-sn-glycero-3-phosphate + (9Z)-octadecenoyl-CoA => 1-hexadecanoyl-2-(9Z-octadecenoyl)-sn-glycero-3-phosphate + CoA [RHEA:33187]
  1-(9Z-octadecenoyl)-sn-glycero-3-phosphate + (9Z)-octadecenoyl-CoA => 1,2-di-(9Z-octadecenoyl)-sn-glycero-3-phosphate + CoA [RHEA:37131]
  1-(9Z-octadecenoyl)-sn-glycero-3-phosphate + hexadecanoyl-CoA => 1-(9Z)-octadecenoyl-2-hexadecanoyl-sn-glycero-3-phosphate + CoA [RHEA:37143]
  1-heptadecanoyl-sn-glycero-3-phosphate + (9Z)-octadecenoyl-CoA => 1-heptadecanoyl-2-(9Z)-octadecenoyl-sn-glycero-3-phosphate + CoA [RHEA:37151]
  1-octadecanoyl-sn-glycero-3-phosphate + (9Z)-octadecenoyl-CoA => 1-octadecanoyl-2-(9Z-octadecenoyl)-sn-glycero-3-phosphate + CoA [RHEA:37163]
  heptadecanoyl-CoA + 1-(9Z-octadecenoyl)-sn-glycero-3-phosphate => 1-(9Z)-octadecenoyl-2-heptadecanoyl-sn-glycero-3-phosphate + CoA [RHEA:37155]
  1-(9Z-octadecenoyl)-sn-glycero-3-phosphate + (9Z,12Z)-octadecadienoyl-CoA => 1-(9Z)-octadecenoyl-2-(9Z,12Z)-octadecadienoyl-sn-glycero-3-phosphate + CoA [RHEA:37159]
  1-(9Z-octadecenoyl)-sn-glycero-3-phosphate + tetradecanoyl-CoA => 1-(9Z)-octadecenoyl-2-tetradecanoyl-sn-glycero-3-phosphate + CoA [RHEA:37171]
  pentadecanoyl-CoA + 1-(9Z-octadecenoyl)-sn-glycero-3-phosphate => 1-(9Z)-octadecenoyl-2-pentadecanoyl-sn-glycero-3-phosphate + CoA [RHEA:37175]
  nonadecanoyl-CoA + 1-(9Z-octadecenoyl)-sn-glycero-3-phosphate => 1-(9Z)-octadecenoyl-2-nonadecanoyl-sn-glycero-3-phosphate + CoA [RHEA:37595]
  1-hexadecanoyl-sn-glycero-3-phosphocholine + (9Z)-octadecenoyl-CoA => 1-hexadecanoyl-2-(9Z-octadecenoyl)-sn-glycero-3-phosphocholine + CoA [RHEA:35991]
  Regulation: Acetyltransferase activity is increased following acute inflammatory stimulation by lipopolysaccharide (LPS). Acyltransferase activity is unchanged.
  Location: Endoplasmic reticulum membrane; Single-pass type II membrane protein. Golgi apparatus membrane; Single-pass type II membrane protein. Cell membrane; Single-pass type II membrane protein. Lipid droplet
Member: Lysophosphatidylcholine acyltransferase 2B, gene Lpcat2b, UniProt Q9D5U0, EC 2.3.1.-
  Location: Membrane; Multi-pass membrane protein
  Function: Probable acetyltransferase.
Member: Lysophospholipid acyltransferase 5, gene Lpcat3, UniProt Q91V01, EC 2.3.1.-, 2.3.1.23, 2.3.1.n7, 2.3.1.n6
  a 1-acyl-sn-glycero-3-phosphocholine + an acyl-CoA => a 1,2-diacyl-sn-glycero-3-phosphocholine + CoA [RHEA:12937] PMID:18287005, PMID:25898003
  a 1-acyl-sn-glycero-3-phosphoethanolamine + an acyl-CoA => a 1,2-diacyl-sn-glycero-3-phosphoethanolamine + CoA [RHEA:32995] PMID:18287005
  a 1-acyl-sn-glycero-3-phospho-L-serine + an acyl-CoA => a 1,2-diacyl-sn-glycero-3-phospho-L-serine + CoA [RHEA:33191] PMID:18287005
  (9Z,12Z)-octadecadienoyl-CoA + a 1-acyl-sn-glycero-3-phosphocholine => 1-acyl-2-(9Z,12Z)-octadecadienoyl-sn-glycero-3-phosphocholine + CoA [RHEA:37563]
  a 1-acyl-sn-glycero-3-phosphocholine + (5Z,8Z,11Z,14Z)-eicosatetraenoyl-CoA => 1-acyl-2-(5Z,8Z,11Z,14Z-eicosatetraenoyl)-sn-glycero-3-phosphocholine + CoA [RHEA:37559]
  dodecanoyl-CoA + 1-hexadecanoyl-sn-glycero-3-phosphocholine => 1-hexadecanoyl-2-dodecanoyl-sn-glycero-3-phosphocholine + CoA [RHEA:37515]
  octadecanoyl-CoA + 1-hexadecanoyl-sn-glycero-3-phosphocholine => 1-hexadecanoyl-2-octadecanoyl-sn-glycero-3-phosphocholine + CoA [RHEA:35987]
  1-dodecanoyl-sn-glycero-3-phosphocholine + hexadecanoyl-CoA => 1-dodecanoyl-2-hexadecanoyl-sn-glycero-3-phosphocholine + CoA [RHEA:37511]
  1-tetradecanoyl-sn-glycero-3-phosphocholine + hexadecanoyl-CoA => 1-tetradecanoyl-2-hexadecanoyl-sn-glycero-3-phosphocholine + CoA [RHEA:37655]
  1-hexadecanoyl-sn-glycero-3-phosphocholine + hexadecanoyl-CoA => 1,2-dihexadecanoyl-sn-glycero-3-phosphocholine + CoA [RHEA:35983]
  1-octadecanoyl-sn-glycero-3-phosphocholine + hexadecanoyl-CoA => 1-octadecanoyl-2-hexadecanoyl-sn-glycero-3-phosphocholine + CoA [RHEA:37527]
  1-(9Z-octadecenoyl)-sn-glycero-3-phosphocholine + hexadecanoyl-CoA => 1-(9Z-octadecenoyl)-2-hexadecanoyl-sn-glycero-3-phosphocholine + CoA [RHEA:37383]
  (9Z)-hexadecenoyl-CoA + 1-hexadecanoyl-sn-glycero-3-phosphocholine => 1-hexadecanoyl-2-(9Z-hexadecenoyl)-sn-glycero-3-phosphocholine + CoA [RHEA:37207]
  1-hexadecanoyl-sn-glycero-3-phosphocholine + (9Z)-octadecenoyl-CoA => 1-hexadecanoyl-2-(9Z-octadecenoyl)-sn-glycero-3-phosphocholine + CoA [RHEA:35991] PMID:18287005
  (9Z,12Z)-octadecadienoyl-CoA + 1-hexadecanoyl-sn-glycero-3-phosphocholine => 1-hexadecanoyl-2-(9Z,12Z-octadecadienoyl)-sn-glycero-3-phosphocholine + CoA [RHEA:35995] PMID:18287005, PMID:25898003
  1-dodecanoyl-sn-glycero-3-phosphocholine + (5Z,8Z,11Z,14Z)-eicosatetraenoyl-CoA => 1-dodecanoyl-2-(5Z,8Z,11Z,14Z)-eicosatetraenoyl-sn-glycero-3-phosphocholine + CoA [RHEA:37483] PMID:18287005
  (5Z,8Z,11Z,14Z)-eicosatetraenoyl-CoA + 1-hexadecanoyl-sn-glycero-3-phosphocholine => 1-hexadecanoyl-2-(5Z,8Z,11Z,14Z-eicosatetraenoyl)-sn-glycero-3-phosphocholine + CoA [RHEA:35999] PMID:18287005, PMID:25898003
  1-octadecanoyl-sn-glycero-3-phosphocholine + (5Z,8Z,11Z,14Z)-eicosatetraenoyl-CoA => 1-octadecanoyl-2-(5Z,8Z,11Z,14Z-eicosatetraenoyl)-sn-glycero-3-phosphocholine + CoA [RHEA:37479] PMID:18287005, PMID:25898003
  1-eicosanoyl-sn-glycero-3-phosphocholine + (5Z,8Z,11Z,14Z)-eicosatetraenoyl-CoA => 1-eicosanoyl-2-(5Z,8Z,11Z,14Z)-eicosatetraenoyl-sn-glycero-3-phosphocholine + CoA [RHEA:37487] PMID:18287005
  1-(9Z-octadecenoyl)-sn-glycero-3-phosphocholine + (9Z)-octadecenoyl-CoA => 1,2-di-(9Z-octadecenoyl)-sn-glycero-3-phosphocholine + CoA [RHEA:37387]
  1-(9Z-octadecenoyl)-sn-glycero-3-phosphocholine + (9Z,12Z)-octadecadienoyl-CoA => 1-(9Z)-octadecenoyl-2-(9Z,12Z)-octadecadienoyl-sn-glycero-3-phosphocholine + CoA [RHEA:37391]
  1-(9Z-octadecenoyl)-sn-glycero-3-phosphocholine + (5Z,8Z,11Z,14Z)-eicosatetraenoyl-CoA => 1-(9Z)-octadecenoyl-2-(5Z,8Z,11Z,14Z)-icosatetraenoyl-sn-glycero-3-phosphocholine + CoA [RHEA:37395] PMID:18287005
  a 1-acyl-sn-glycero-3-phosphoethanolamine + (9Z,12Z)-octadecadienoyl-CoA => 1-acyl-2-(9Z,12Z)-octadecadienoyl-sn-glycero-3-phosphoethanolamine + CoA [RHEA:37579]
  1-(9Z-octadecenoyl)-sn-glycero-3-phosphoethanolamine + (9Z,12Z)-octadecadienoyl-CoA => 1-(9Z)-octadecenoyl-2-(9Z,12Z)-octadecadienoyl-sn-glycero-3-phosphoethanolamine + CoA [RHEA:37503] PMID:18287005
  1-(10Z-heptadecenoyl)-sn-glycero-3-phosphoethanolamine + (9Z,12Z)-octadecadienoyl-CoA => 1-(10Z-heptadecenoyl)-2-(9Z,12Z-octadecadienoyl)-sn-glycero-3-phosphoethanolamine + CoA [RHEA:64228] PMID:25898003
  a 1-acyl-sn-glycero-3-phosphoethanolamine + (5Z,8Z,11Z,14Z)-eicosatetraenoyl-CoA => 1-acyl-2-(5Z,8Z,11Z,14Z)-eicosatetraenoyl-sn-glycero-3-phosphoethanolamine + CoA [RHEA:37575]
  1-hexadecanoyl-sn-glycero-3-phosphoethanolamine + (5Z,8Z,11Z,14Z)-eicosatetraenoyl-CoA => 1-hexadecanoyl-2-(5Z,8Z,11Z,14Z-eicosatetraenoyl)-sn-glycero-3-phosphoethanolamine + CoA [RHEA:36023] PMID:18287005
  1-(9Z-octadecenoyl)-sn-glycero-3-phosphoethanolamine + (5Z,8Z,11Z,14Z)-eicosatetraenoyl-CoA => 1-(9Z)-octadecenoyl-2-(5Z,8Z,11Z,14Z)-eicosatetraenoyl-sn-glycero-3-phosphoethanolamine + CoA [RHEA:37495] PMID:18287005
  1-(10Z-heptadecenoyl)-sn-glycero-3-phosphoethanolamine + (5Z,8Z,11Z,14Z)-eicosatetraenoyl-CoA => 1-(10Z-heptadecenoyl)-2-(5Z,8Z,11Z,14Z-eicosatetraenoyl)-sn-glycero-3-phosphoethanolamine + CoA [RHEA:64204] PMID:25898003
  a 1-O-(1Z-alkenyl)-sn-glycero-3-phosphoethanolamine + (5Z,8Z,11Z,14Z)-eicosatetraenoyl-CoA => 1-O-(1Z)-alkenyl-2-(5Z,8Z,11Z,14Z)-eicosatetraenoyl-sn-glycero-3-phosphoethanolamine + CoA [RHEA:37635] PMID:18287005
  a 1-acyl-sn-glycero-3-phospho-L-serine + (9Z,12Z)-octadecadienoyl-CoA => 1-acyl-2-(9Z,12Z-octadecadienoyl)-sn-glycero-3-phospho-L-serine + CoA [RHEA:37567]
  a 1-acyl-sn-glycero-3-phospho-L-serine + (5Z,8Z,11Z,14Z)-eicosatetraenoyl-CoA => 1-acyl-2-(5Z,8Z,11Z,14Z-eicosatetraenoyl)-sn-glycero-3-phospho-L-serine + CoA [RHEA:37571]
  1-hexadecanoyl-sn-glycero-3-phospho-L-serine + (9Z)-octadecenoyl-CoA => 1-hexadecanoyl-2-(9Z-octadecenoyl)-sn-glycero-3-phospho-L-serine + CoA [RHEA:37531]
  1-(9Z-octadecenoyl)-sn-glycero-3-phospho-L-serine + (9Z)-octadecenoyl-CoA => 1,2-di-(9Z)-octadecenoyl-sn-glycero-3-phospho-L-serine + CoA [RHEA:37407] PMID:18287005
  1-hexadecanoyl-sn-glycero-3-phospho-L-serine + (9Z,12Z)-octadecadienoyl-CoA => 1-hexadecanoyl-2-(9Z,12Z-octadecadienoyl)-sn-glycero-3-phospho-L-serine + CoA [RHEA:37535]
  1-(9Z-octadecenoyl)-sn-glycero-3-phospho-L-serine + (9Z,12Z)-octadecadienoyl-CoA => 1-(9Z-octadecenoyl)-2-(9Z,12Z-octadienoyl)-sn-glycero-3-phospho-L-serine + CoA [RHEA:37375] PMID:18287005
  1-hexadecanoyl-sn-glycero-3-phospho-L-serine + (5Z,8Z,11Z,14Z)-eicosatetraenoyl-CoA => 1-hexadecanoyl-2-(5Z,8Z,11Z,14Z-eicosatetraenoyl)-sn-glycero-3-phospho-L-serine + CoA [RHEA:37539]
  1-(9Z-octadecenoyl)-sn-glycero-3-phospho-L-serine + (5Z,8Z,11Z,14Z)-eicosatetraenoyl-CoA => 1-(9Z-octadecenoyl)-2-(5Z,8Z,11Z,14Z-eicosatetraenoyl)-sn-glycero-3-phospho-L-serine + CoA [RHEA:37379] PMID:18287005
  Location: Endoplasmic reticulum membrane; Multi-pass membrane protein
  Function: Lysophospholipid O-acyltransferase (LPLAT) that catalyzes the reacylation step of the phospholipid remodeling process also known as the Lands cycle (PubMed:18287005, PubMed:25898003). Catalyzes transfer of the fatty acyl chain from fatty acyl-CoA to 1-acyl lysophospholipid to form various classes of phospholipids. Converts 1-acyl lysophosphatidylcholine (LPC) into phosphatidylcholine (PC) (LPCAT activity), 1-acyl lysophosphatidylserine (LPS) into phosphatidylserine (PS) (LPSAT activity) and 1-acyl lysophosphatidylethanolamine (LPE) into phosphatidylethanolamine (PE) (LPEAT activity). Favors polyunsaturated fatty acyl-CoAs as acyl donors compared to saturated fatty acyl-CoAs (PubMed:18287005, PubMed:25898003). Has higher activity for LPC acyl acceptors compared to LPEs and LPSs (PubMed:18287005). Can also transfer the fatty acyl chain from fatty acyl-CoA to 1-O-alkyl lysophospholipid or 1-O-alkenyl lysophospholipid with lower efficiency (PubMed:18287005). Acts as a major LPC O-acyltransferase in liver and intestine (PubMed:25898003, PubMed:26833026). As a component of the liver X receptor/NR1H3 or NR1H2 signaling pathway, mainly catalyzes the incorporation of arachidonate into PCs of endoplasmic reticulum (ER) membranes, increasing membrane dynamics and enabling triacylglycerols transfer to nascent very low-density lipoprotein (VLDL) particles (PubMed:25806685). Promotes processing of sterol regulatory protein SREBF1 in hepatocytes, likely by facilitating the translocation of SREBF1-SCAP complex from ER to the Golgi apparatus (PubMed:28846071). Participates in mechanisms by which the liver X receptor/NR1H3 or NR1H2 signaling pathway counteracts lipid-induced ER stress response and inflammation (PubMed:24206663). Down-regulates hepatic inflammation by limiting arachidonic acid availability for synthesis of inflammatory eicosanoids, such as prostaglandins (PubMed:24206663). In enterocytes, acts as a component of a gut-brain feedback loop that coordinates dietary lipid absorption and food intake. Regulates the abundance of PCs containing linoleate and arachidonate in enterocyte membranes, enabling passive diffusion of fatty acids and cholesterol across the membrane for efficient chylomicron assembly (PubMed:26833026). In the intestinal crypt, acts as a component of dietary-responsive phospholipid-cholesterol axis, regulating the biosynthesis of cholesterol and its mitogenic effects on intestinal stem cells (PubMed:29395055).
  Evidence for the pathway: experimental (PMID:18287005, PMID:25898003)
Member: Lysophospholipid acyltransferase LPCAT4, gene Lpcat4, UniProt Q6NVG1, EC 2.3.1.23, 2.3.1.n6, 2.3.1.121, 2.3.1.63, 2.3.1.n7
  a 1-acyl-sn-glycero-3-phosphoethanolamine + an acyl-CoA => a 1,2-diacyl-sn-glycero-3-phosphoethanolamine + CoA [RHEA:32995]
  a 1-O-(1Z-alkenyl)-sn-glycero-3-phosphoethanolamine + an acyl-CoA => a 1-O-(1Z-alkenyl)-2-acyl-sn-glycero-3-phosphoethanolamine + CoA [RHEA:16245]
  a 1-acyl-sn-glycero-3-phosphocholine + an acyl-CoA = a 1,2-diacyl-sn-glycero-3-phosphocholine + CoA [RHEA:12937] PMID:18156367
  a 1-acyl-sn-glycero-3-phospho-L-serine + an acyl-CoA = a 1,2-diacyl-sn-glycero-3-phospho-L-serine + CoA [RHEA:33191]
  a 1-O-alkyl-sn-glycero-3-phosphocholine + an acyl-CoA => a 1-O-alkyl-2-acyl-sn-glycero-3-phosphocholine + CoA [RHEA:23992]
  a 1-acyl-sn-glycero-3-phosphoethanolamine + octanoyl-CoA => 1-acyl-2-octanoyl-sn-glycero-3-phosphoethanolamine + CoA [RHEA:37775]
  a 1-acyl-sn-glycero-3-phosphoethanolamine + hexadecanoyl-CoA => 1-acyl-2-hexadecanoyl-sn-glycero-3-phosphoethanolamine + CoA [RHEA:37767]
  a 1-acyl-sn-glycero-3-phosphoethanolamine + octadecanoyl-CoA => 1-acyl-2-octadecanoyl-sn-glycero-3-phosphoethanolamine + CoA [RHEA:37771]
  a 1-acyl-sn-glycero-3-phosphoethanolamine + (9Z)-octadecenoyl-CoA => 1-acyl-2-(9Z)-octadecenoyl-sn-glycero-3-phosphoethanolamine + CoA [RHEA:37731]
  a 1-acyl-sn-glycero-3-phosphoethanolamine + (5Z,8Z,11Z,14Z)-eicosatetraenoyl-CoA => 1-acyl-2-(5Z,8Z,11Z,14Z)-eicosatetraenoyl-sn-glycero-3-phosphoethanolamine + CoA [RHEA:37575]
  a 1-O-(1Z-alkenyl)-sn-glycero-3-phosphoethanolamine + octanoyl-CoA => 1-O-(1Z)-alkenyl-2-octanoyl-sn-glycero-3-phosphoethanolamine + CoA [RHEA:37763]
  a 1-O-(1Z-alkenyl)-sn-glycero-3-phosphoethanolamine + hexadecanoyl-CoA => 1-O-(1Z)-alkenyl-2-hexadecanoyl-sn-glycero-3-phosphoethanolamine + CoA [RHEA:37755]
  a 1-O-(1Z-alkenyl)-sn-glycero-3-phosphoethanolamine + octadecanoyl-CoA => 1-O-(1Z)-alkenyl-2-octadecanoyl-sn-glycero-3-phosphoethanolamine + CoA [RHEA:37759]
  a 1-O-(1Z-alkenyl)-sn-glycero-3-phosphoethanolamine + (9Z)-octadecenoyl-CoA => 1-O-(1Z)-alkenyl-2-(9Z)-octadecenoyl-sn-glycero-3-phosphoethanolamine + CoA [RHEA:37631]
  a 1-O-(1Z-alkenyl)-sn-glycero-3-phosphoethanolamine + (5Z,8Z,11Z,14Z)-eicosatetraenoyl-CoA => 1-O-(1Z)-alkenyl-2-(5Z,8Z,11Z,14Z)-eicosatetraenoyl-sn-glycero-3-phosphoethanolamine + CoA [RHEA:37635]
  a 1-acyl-sn-glycero-3-phosphocholine + hexadecanoyl-CoA => 1-acyl-2-hexadecanoyl-sn-glycero-3-phosphocholine + CoA [RHEA:37803] PMID:18156367
  a 1-acyl-sn-glycero-3-phosphocholine + (9Z)-octadecenoyl-CoA => a 1-acyl-2-(9Z)-octadecenoyl-sn-glycero-3-phosphocholine + CoA [RHEA:33359] PMID:18156367
  1-(9Z-octadecenoyl)-sn-glycero-3-phosphocholine + (9Z)-octadecenoyl-CoA => 1,2-di-(9Z-octadecenoyl)-sn-glycero-3-phosphocholine + CoA [RHEA:37387] PMID:41740885
  (4Z,7Z,10Z,13Z,16Z,19Z)-docosahexaenoyl-CoA + 1-hexadecanoyl-sn-glycero-3-phosphocholine => 1-hexadecanoyl-2-(4Z,7Z,10Z,13Z,16Z,19Z-docosahexaenoyl)-sn-glycero-3-phosphocholine + CoA [RHEA:37475] PMID:41740885
  1-O-hexadecyl-sn-glycero-3-phosphocholine + (9Z)-octadecenoyl-CoA => 1-O-hexadecyl-2-(9Z)-octadecenoyl-sn-glycero-3-phosphocholine + CoA [RHEA:37783]
  1-O-hexadecyl-sn-glycero-3-phosphocholine + (5Z,8Z,11Z,14Z)-eicosatetraenoyl-CoA => 1-O-hexadecyl-2-(5Z,8Z,11Z,14Z)-eicosatetraenoyl-sn-glycero-3-phosphocholine + CoA [RHEA:37787]
  1-hexadecanoyl-sn-glycero-3-phospho-L-serine + (9Z)-octadecenoyl-CoA => 1-hexadecanoyl-2-(9Z-octadecenoyl)-sn-glycero-3-phospho-L-serine + CoA [RHEA:37531]
  1-octadecanoyl-sn-glycero-3-phospho-(1'-sn-glycerol) + (9Z)-octadecenoyl-CoA => 1-octadecanoyl-2-(9Z-octadecenoyl)-sn-glycero-3-phospho-(1'-sn-glycerol) + CoA [RHEA:37647]
  1-octadecanoyl-sn-glycero-3-phospho-(1'-sn-glycerol) + (5Z,8Z,11Z,14Z)-eicosatetraenoyl-CoA => 1-octadecanoyl-2-(5Z,8Z,11Z,14Z-eicosatetraenoyl)-sn-glycero-3-phospho-(1'-sn-glycerol) + CoA [RHEA:37779]
  2-hexadecanoyl-sn-glycero-3-phosphocholine + hexadecanoyl-CoA => 1,2-dihexadecanoyl-sn-glycero-3-phosphocholine + CoA [RHEA:86891]
  2-(9Z-octadecenoyl)-sn-glycero-3-phosphocholine + hexadecanoyl-CoA => 1-hexadecanoyl-2-(9Z-octadecenoyl)-sn-glycero-3-phosphocholine + CoA [RHEA:74811]
  2-(9Z-octadecenoyl)-sn-glycero-3-phosphocholine + octadecanoyl-CoA => 1-octadecanoyl-2-(9Z-octadecenoyl)-sn-glycero-3-phosphocholine + CoA [RHEA:74799]
  2-(9Z-octadecenoyl)-sn-glycero-3-phosphocholine + (9Z)-octadecenoyl-CoA => 1,2-di-(9Z-octadecenoyl)-sn-glycero-3-phosphocholine + CoA [RHEA:86879] PMID:41740885
  2-(9Z-octadecenoyl)-sn-glycero-3-phosphocholine + (9Z,12Z)-octadecadienoyl-CoA => 1-(9Z,12Z-octadecadienoyl)-2-(9Z-octadecenoyl)-sn-glycero-3-phosphocholine + CoA [RHEA:86895] PMID:41740885
  2-(9Z-octadecenoyl)-sn-glycero-3-phosphoethanolamine + (9Z)-octadecenoyl-CoA => 1,2-di-(9Z-octadecenoyl)-sn-glycero-3-phosphoethanolamine + CoA [RHEA:86883]
  2-(9Z-octadecenoyl)-sn-glycero-3-phospho-L-serine + (9Z)-octadecenoyl-CoA => 1,2-di-(9Z)-octadecenoyl-sn-glycero-3-phospho-L-serine + CoA [RHEA:86887]
  Location: Endoplasmic reticulum membrane; Multi-pass membrane protein
  Function: Acyl-CoA-dependent lysophospholipid acyltransferase involved in phospholipid remodeling. Displays acyltransferase activity with a subset of lysophospholipids as substrates; converts lysophosphatidylethanolamine to phosphatidylethanolamine, lysophosphatidylcholine to phosphatidycholine, 1-alkenyl-lysophatidylethanolamine to 1-alkenyl-phosphatidylethanolamine, lysophosphatidylglycerol and alkyl-lysophosphatidylcholine to phosphatidylglycerol and alkyl-phosphatidylcholine, respectively (By similarity) (PubMed:18156367). Can use various medium- and long-chain, saturated and unsaturated fatty acyl-CoAs, displaying the highest activity toward unsaturated fatty acyl-CoAs (By similarity). Catalysis the biosynthesis of atypical phospholipids carrying unsaturated fatty acids esterified at the sn-1 position of the glycerol backbone. Transfers unsaturated fatty acyl chains to the sn-1 position of lysophosphatidylcholines, lysophosphatidylethanolamines and lysophosphatidylserines with lysophosphatidylcholines being the preferred substrates. Contributes to the remodeling of brain phosphatidylcholine species with unsaturated fatty acyl chains such as C18:1, C18:2, C20:4 and C22:6 at the sn-1 position (By similarity) (PubMed:41740885). Has no apparent acyltransferase activity toward lysophosphatidylinositols, lysophosphatidic acids, lysophosphatidylglycerols, glycerol-3-phosphates or diacylglycerols. Has no acetyltransferase activity toward lysoplatelet-activating factor (lyso-PAF) (By similarity).
  Evidence for the pathway: experimental (PMID:41740885)
